Pathway figure: Proposed signaling pathway model for VEGF-A signaling in hypoxia-stressed BM-EPCs compiled from the proteomic and gene expression analysis is highlighted here
Paper: Vascular endothelial growth factor-A signaling in bone marrow-derived endothelial progenitor cells exposed to hypoxic stress. Brian R. Hoffmann, et al. Physiol Genomics. 2013 Nov 1;45(21):1021-1034. PMC3841787, Fig. 5
Candidate Homo sapiens genes, from OCR of the figure and alias matching: PIGF, VEGFA, CASR, RHO, AKT1, UNC13C, NOS2

Caption: The proposed signaling pathway model for VEGF-A signaling in hypoxia-stressed BM-EPCs compiled from the proteomic and gene expression analysis is highlighted here. All of the signaling cascade members in the generated pathways depicted above were observed as significantly increased or near significance in the VEGF-A hypoxia conditions during proteomic signaling pathway analysis or in the RT-PCR signaling data. The outcomes of this pathway model are also supported by functional data in this study. Based on the results in this study, we hypothesize that the influence of VEGF-A stimulation of BM-EPCs in a hypoxic environment induces cell migration of this cell type to sites of vascular regeneration through a variety of pathways, including inositol/calcium, NO, inflammatory, cell survival, and G protein signaling processes, among others.
